A lipid-related gene of Mus musculus (LIPID MAPS Proteome Database).

Similarity: Contains START domain.
GO function: cholesterol binding (IEA)
GO process: progesterone biosynthetic process (IMP)
GO component: cytoplasm (ISS); endosome (IDA); late endosome (TAS); lysosomal membrane (IEA); mitochondrion (IDA)
Domains: MENTAL domain; START-like domain; START_lipid-bd_dom; Steroidogenic acute regulatory protein-like

This is Stard3, START domain containing 3 (Mus musculus).